Regulon: LACR_0766 regulon
Organism: Streptococcus dysgalactiae subsp. equisimilis GGS_124
Source: RegPrecise 3
Regulator type: Transcription factor
Regulation mode: repressor
Size: 5 genes in 2 operons
Method: comparative genomics reconstruction; positions are relative to the first gene's start codon
Biological process: Sugar utilization
Regulator family: LacI
Regulator locus tag: SDEG_1904
Regulog: LACR_0766 - Streptococcaceae

Regulated operons:
- LACR_0766. Site: TAGGTTTATCGTTAAACTAT at -232 (score 5.8). Genes: LACR_0766 (SDEG_1904): Predicted sugar utilization transcriptional regulator, LacI family.
- LACR_0761-LACR_0762-LACR_0764-LACR_0763. Site: TCGGTTTAACGATAAACTAA at -121 (score 6.3). Genes: LACR_0761 (SDEG_1903): Predicted polysaccharide ABC transporter, permease protein 1; LACR_0762 (SDEG_1902): Predicted polysaccharide ABC transporter, permease protein 2; LACR_0764 (SDEG_1901): Predicted integral membrane protein; LACR_0763 (SDEG_1900): Predicted polysaccharide ABC transporter, substrate-binding protein.
